# Narcissidine
KEGG compound C12184

Properties
  Formula: C18H23NO5
  Exact mass: 333.1576
  Mol weight: 333.38

Cross-references
  PubChem: 14330
  ChEBI: 31896
  KNApSAcK: C00024413
  NIKKAJI: J17.720B
